Heme A biosynthesis in Sinorhizobium medicae (strain WSM419) (Ensifer medicae)

Class: Porphyrin-containing compound metabolism

Sub-pathway: heme A from heme O
Step 1 of 1: Heme A synthase, gene ctaA (Smed_0858), UniProt A6U7T3, EC 1.17.99.9
  Fe(II)-heme o + 2 A + H2O => Fe(II)-heme a + 2 AH2 [RHEA:63388]
  Cofactors: heme b
  Location: Cell membrane; Multi-pass membrane protein
  Function: Catalyzes the conversion of heme O to heme A by two successive hydroxylations of the methyl group at C8. The first hydroxylation forms heme I, the second hydroxylation results in an unstable dihydroxymethyl group, which spontaneously dehydrates, resulting in the formyl group of heme A.
  Evidence for the pathway: by sequence model
